L-arginine biosynthesis in Caulobacter vibrioides (strain ATCC 19089 / CIP 103742 / CB 15) (Caulobacter crescentus)

Class: Amino-acid biosynthesis

Sub-pathway: L-ornithine and N-acetyl-L-glutamate from L-glutamate and N(2)-acetyl-L-ornithine (cyclic)
Step 1 of 1: Arginine biosynthesis bifunctional protein ArgJ, gene argJ (CC_3066), UniProt Q9A3Y4, EC 2.3.1.35, 2.3.1.1
  N(2)-acetyl-L-ornithine + L-glutamate = N-acetyl-L-glutamate + L-ornithine [RHEA:15349]
  L-glutamate + acetyl-CoA = N-acetyl-L-glutamate + CoA + H(+) [RHEA:24292]
  Location: Cytoplasm
  Function: Catalyzes two activities which are involved in the cyclic version of arginine biosynthesis: the synthesis of N-acetylglutamate from glutamate and acetyl-CoA as the acetyl donor, and of ornithine by transacetylation between N(2)-acetylornithine and glutamate.
  Evidence for the pathway: by sequence model

Sub-pathway: N(2)-acetyl-L-ornithine from L-glutamate
Step 1 of 4: Arginine biosynthesis bifunctional protein ArgJ, gene argJ (CC_3066), UniProt Q9A3Y4, EC 2.3.1.35, 2.3.1.1
  N(2)-acetyl-L-ornithine + L-glutamate = N-acetyl-L-glutamate + L-ornithine [RHEA:15349]
  L-glutamate + acetyl-CoA = N-acetyl-L-glutamate + CoA + H(+) [RHEA:24292]
  Location: Cytoplasm
  Function: Catalyzes two activities which are involved in the cyclic version of arginine biosynthesis: the synthesis of N-acetylglutamate from glutamate and acetyl-CoA as the acetyl donor, and of ornithine by transacetylation between N(2)-acetylornithine and glutamate.
  Evidence for the pathway: by sequence model
Step 2 of 4: Acetylglutamate kinase, gene argB (CC_0283), UniProt Q9ABE5, EC 2.7.2.8
  N-acetyl-L-glutamate + ATP = N-acetyl-L-glutamyl 5-phosphate + ADP [RHEA:14629]
  Location: Cytoplasm
  Function: Catalyzes the ATP-dependent phosphorylation of N-acetyl-L-glutamate.
  Evidence for the pathway: by sequence model
Step 3 of 4: N-acetyl-gamma-glutamyl-phosphate reductase, gene argC (CC_1378), UniProt Q9A8H5, EC 1.2.1.38
  N-acetyl-L-glutamate 5-semialdehyde + phosphate + NADP(+) = N-acetyl-L-glutamyl 5-phosphate + NADPH + H(+) [RHEA:21588]
  Location: Cytoplasm
  Evidence for the pathway: by sequence model
Step 4 of 4: Acetylornithine aminotransferase 1, gene argD1 (CC_0584), UniProt Q9AAL3, EC 2.6.1.11
  N(2)-acetyl-L-ornithine + 2-oxoglutarate = N-acetyl-L-glutamate 5-semialdehyde + L-glutamate [RHEA:18049]
  Cofactors: pyridoxal 5'-phosphate
  Location: Cytoplasm
  Evidence for the pathway: by sequence model
Step 4 of 4: Acetylornithine aminotransferase 2, gene argD2 (CC_2243), UniProt Q9A652, EC 2.6.1.11
  N(2)-acetyl-L-ornithine + 2-oxoglutarate = N-acetyl-L-glutamate 5-semialdehyde + L-glutamate [RHEA:18049]
  Cofactors: pyridoxal 5'-phosphate
  Location: Cytoplasm
  Evidence for the pathway: by sequence model

Sub-pathway: carbamoyl phosphate from bicarbonate
Step 1 of 1: Carbamoyl phosphate synthase small chain, gene carA (CC_2834), UniProt Q9A4J7, EC 6.3.5.5
  hydrogencarbonate + L-glutamine + 2 ATP + H2O = carbamoyl phosphate + L-glutamate + 2 ADP + phosphate + 2 H(+) [RHEA:18633]
  L-glutamine + H2O = L-glutamate + NH4(+) [RHEA:15889]
  Evidence for the pathway: by sequence model
Step 1 of 1: Carbamoyl phosphate synthase large chain, gene carB (CC_2900), UniProt Q9A4D6, EC 6.3.4.16, 6.3.5.5
  hydrogencarbonate + L-glutamine + 2 ATP + H2O = carbamoyl phosphate + L-glutamate + 2 ADP + phosphate + 2 H(+) [RHEA:18633]
  hydrogencarbonate + NH4(+) + 2 ATP = carbamoyl phosphate + 2 ADP + phosphate + 2 H(+) [RHEA:18029]
  Cofactors: Mg(2+), Mn(2+)
  Function: Large subunit of the glutamine-dependent carbamoyl phosphate synthetase (CPSase). CPSase catalyzes the formation of carbamoyl phosphate from the ammonia moiety of glutamine, carbonate, and phosphate donated by ATP, constituting the first step of 2 biosynthetic pathways, one leading to arginine and/or urea and the other to pyrimidine nucleotides. The large subunit (synthetase) binds the substrates ammonia (free or transferred from glutamine from the small subunit), hydrogencarbonate and ATP and carries out an ATP-coupled ligase reaction, activating hydrogencarbonate by forming carboxy phosphate which reacts with ammonia to form carbamoyl phosphate.
  Evidence for the pathway: by sequence model

Sub-pathway: L-arginine from L-ornithine and carbamoyl phosphate
Step 1 of 3: Ornithine carbamoyltransferase, gene argF (CC_2242), UniProt Q9A653, EC 2.1.3.3
  carbamoyl phosphate + L-ornithine = L-citrulline + phosphate + H(+) [RHEA:19513]
  Location: Cytoplasm
  Evidence for the pathway: by sequence model
Step 2 of 3: Argininosuccinate synthase, gene argG (CC_0129), UniProt Q9ABU1, EC 6.3.4.5
  L-citrulline + L-aspartate + ATP = 2-(N(omega)-L-arginino)succinate + AMP + diphosphate + H(+) [RHEA:10932]
  Location: Cytoplasm
  Evidence for the pathway: by sequence model
Step 3 of 3: Argininosuccinate lyase, gene argH (CC_2211), UniProt Q9A683, EC 4.3.2.1
  2-(N(omega)-L-arginino)succinate = fumarate + L-arginine [RHEA:24020]
  Location: Cytoplasm
  Evidence for the pathway: by sequence model
